Multiple epiphyseal dysplasia and pseudoachondroplasia genes
Organism: Homo sapiens. WikiPathways WP4789.
Classified as: Stickler syndrome; multiple epiphyseal dysplasia; pseudoachondroplasia; disease pathway

Adapted from: Genetic mouse models for the functional analysis of the perifibrillar components collagen IX, COMP and matrilin-3: Implications for growth cartilage differentiation and endochondral ossification by Frank Zaucke and Susanne Grässel.

Model for supramolecular assembly of cartilage fibrils and filaments into fibrillar networks: Matrilin-3 and COMP act as adaptor molecules to interconnect D-periodically banded fibrils with each other and/or with collagen VI beaded filaments to generate a heterotypic fibrillar network. The interaction may be mediated either by matrilin-1 / -3 binding directly to collagen
IX or via COMP, which associates with the NC domains of collagen IX.

Linked with a dotted arrow to the GeneProduct nodes are diseases caused by mutation in the respective gene.

Steps of the pathway (the order is not curated; it follows the arrows of the diagram):
1. Collagen II binds (COL9A1, COL9A2, COL9A3)
2. (COL9A1, COL9A2, COL9A3) modifies COMP
3. COMP -> OMIM:177170 Pseudoachondroplasia; OMIM:132400 Epiphyseal dysplasia, multiple, 1 (dashed line)
4. COMP binds (MATN1, MATN3)
5. (MATN1, MATN3) modifies (COL9A1, COL9A2, COL9A3)
6. (COL9A1, COL9A2, COL9A3) binds Collagen II
7. (COL9A1, COL9A2, COL9A3) binds (MATN1, MATN3)
8. (MATN1, MATN3) binds (COL9A1, COL9A2, COL9A3)
9. (COL9A1, COL9A2, COL9A3) binds COMP
10. COMP binds (COL9A1, COL9A2, COL9A3)
11. COL9A2 -> OMIM:614284 Stickler syndrome, type V; OMIM:600204 Epiphyseal dysplasia, multiple, 2 (dashed line)
12. COL9A3 -> OMIM:120270 Collagen, type IX, alpha-3; OMIM:600969 Epiphyseal dysplasia, multiple, 3 (dashed line)
13. COL9A1 -> OMIM:614134 Stickler syndrome, type IV; OMIM:614135 Epiphyseal dysplasia, multiple, 6 (dashed line)
14. MATN3 -> OMIM:607078 Epiphyseal dysplasia, multiple, 5; OMIM:608728 Spondyloepimetaphyseal dysplasia, matrilin-3 related (dashed line)

Gene products (6): MATN1, COMP, COL9A1, COL9A2, COL9A3, MATN3

References:
- Zaucke F et al. (2009) Genetic mouse models for the functional analysis of the perifibrillar components collagen IX, COMP and matrilin-3: Implications for growth cartilage differentiation and endochondral ossification. Histol Histopathol. PMID 19554514